Automatic matches of the figure's words to Homo sapiens gene names (unchecked): GAB2, PTEN, PDK1, TSC1, TSC2, NFE2L2, FOXO3, FZR1, EIF4E, APC, RPS6, GCLC, GCLM, BAX, CDK2, CCND1

Caption: Schematic diagram showing the regulation of follicular development by the PI3K/Akt signaling pathway. The PI3K/Akt pathway may influence follicular development by regulating granulosa cell apoptosis, oocyte maturation, hormone secretion from granulosa cells, and oxidative stress. Furthermore, this pathway is regulated by environmental pollutants, non-malignant ovarian diseases, and therapeutic agents. GAB2: GRB2-associated binding protein 2; IRS: insulin receptor substrate; SH: src homology; PI3K: phosphatidylinositol 3-kinase; PIP2: phosphatidylinositol 4,5-bisphosphate; PIP3: phosphatidylinositol 3,4,5-trisphosphate; PTEN: phosphatase and tensin homolog; PDK1: phosphoinositide-dependent kinase 1; Akt: protein kinase B; TSC1: tuberous sclerosis complex 1; TSC2: tuberous sclerosis complex 2; NFE2L2: Nuclear factor erythroid 2-related factor 2; FOXO3: forkhead box O3; FZR1: fizzy and cell division cycle 20-related protein 1; mTORC: mammalian target of rapamycin complex; mTOR: mammalian target of rapamycin; APC: anaphase-promoting complex; MPF: maturation-promoting factor; eIF4E: eukaryotic initiation factor 4E; S6K: ribosomal protein S6 kinase; rpS6: ribosomal protein S6; NF-κB: nuclear factor kappa B; SOD: superoxide dismutase; GSH-Px: glutathione peroxidase; HO-1: heme oxygenase 1; NQO1: NAD(P)H dehydrogenase [quinone] 1; GCLC: glutamate-cysteine ligase, catalytic subunit; FasL: fas ligand; BimEL: bcl-2 interacting mediator of cell death, el isoform; Bax: bcl-2-associated X protein; Bcl-2: B-cell lymphoma 2; CDK1: cyclin-dependent kinase 1; CDK2: cyclin-dependent kinase 2; ROS: reactive oxygen species
Paper: Unveiling the role of the PI3K/Akt signaling pathway in follicular development and non-malignant ovarian dysfunction: a comprehensive review. Jiaqi He, et al. J Ovarian Res. 2026;19(NA). PMC13014732, F1
Pathway figure: Schematic diagram showing the regulation of follicular development by the PI3K/Akt signaling pathway
